UTP6 (UTP6, small subunit (SSU) processome component, homolog (yeast))
Signalling relations curated in SPIKE. Organism: Homo sapiens.

- Interacts with: RHOXF2 (Y2H) [PMID 16189514]; BCL6 (Y2H) [PMID 17145710]; CCDC85B (Y2H) [PMID 16189514]